Pathway figure: Synthesis pathway from glutamate to proline
Paper: Metabolic engineering strategy for synthetizing trans-4-hydroxy-l-proline in microorganisms. Zhenyu Zhang, et al. Microb Cell Fact. 2021;20:87. PMC8061225, F4
